Carotenoid biosynthesis in an organism that the file does not name
Subsystem of OptFlux repository model iCyc792, a genome-scale metabolic model of an organism that the file does not name. It holds 16 reactions and 7 genes.
The model file names no subsystems; reactions are grouped by the subsystem or pathway that their identifiers have in BiGG, VMH, KEGG or MetaCyc, so a group may be only a fragment of its pathway.

- 2 Geranylgeranyl diphosphate → PPi + Prephytoene diphosphate in the cytosol. Geranylgeranyl-diphosphate:geranylgeranyl-diphosphate (EC 2.5.1.32), encoded by PCC7424_1158.
- Prephytoene diphosphate → PPi + Phytoene in the cytosol. prephytoene diphosphate:geranylgeranyl-diphosphate (EC 2.5.1.32), encoded by PCC7424_1158.
- NAD + Phytoene → NADH + H+ + Phytofluene in the cytosol. phytoene desaturase, encoded by PCC7424_1157.
- NAD + Phytofluene → NADH + H+ + zeta-Carotene in the cytosol. phytofluene desaturase, encoded by PCC7424_1157.
- O2 + H+ + NADPH + zeta-Carotene → 2 H2O + NADP + Neurosporene in the cytosol. carotene desaturase (NADP+ dependent) (EC 1.3.5.6, 1.3.99.26, 1.3.99.28), encoded by PCC7424_4330 or PCC7424_0679.
- O2 + H+ + NADPH + Neurosporene → 2 H2O + NADP + Lycopene in the cytosol. neurosporene desaturase (nadp dependent) (EC 1.3.5.6, 1.3.99.26, 1.3.99.30), encoded by PCC7424_4330 or PCC7424_0679.
- Lycopene → gamma-Carotene in the cytosol. rxn03646 (EC 5.5.1.19), encoded by PCC7424_3550 and PCC7424_2895.
- 2 H+ + gamma-Carotene + 2 H2CO3 + GDP-L-fucose → H2O + 1.5 O2 + GDP + (2'S)-Deoxymyxol 2'-(2,4-di-O-methyl-alpha-L-fucoside) in the cytosol. rxn07643, no gene assigned.
- 0.5 O2 + (2'S)-Deoxymyxol 2'-(2,4-di-O-methyl-alpha-L-fucoside) → (3R,2'S)-Myxol 2'-(2,4-di-O-methyl-alpha-L-fucoside) in the cytosol. rxn07385 (EC 1.14.13.-), encoded by PCC7424_2363.
- O2 + NADH + H+ + Neurosporene → 2 H2O + NAD + Lycopene in the cytosol. neurosporene desaturase (EC 1.3.5.6, 1.3.99.26, 1.3.99.30), encoded by PCC7424_4330 or PCC7424_0679.
- O2 + NADH + H+ + zeta-Carotene → 2 H2O + NAD + Neurosporene in the cytosol. carotene desaturase (EC 1.3.5.6, 1.3.99.26, 1.3.99.28), encoded by PCC7424_0679 or PCC7424_4330.
- NADP + Phytofluene → H+ + NADPH + zeta-Carotene in the cytosol. phytofluene desaturase (nadp dependent), encoded by PCC7424_1157.
- NADP + Phytoene → H+ + NADPH + Phytofluene in the cytosol. phytoene desaturase (nadp depedent), encoded by PCC7424_1157.
- O2 + H+ + NADPH + beta-Carotene → H2O + NADP + beta-Cryptoxanthin in the cytosol. beta-carotene hydroxylase (EC 1.14.13.-), encoded by PCC7424_2363.
- O2 + H+ + NADPH + beta-Cryptoxanthin → H2O + NADP + Zeaxanthin in the cytosol. beta-carotene hydroxylase (EC 1.14.13.-), encoded by PCC7424_2363.
- beta-Carotene → Echinenone in the cytosol. rxn03648, no gene assigned.

Genes: PCC7424_1158, PCC7424_3550, PCC7424_2895, PCC7424_2363, PCC7424_1157, PCC7424_4330, PCC7424_0679